Automatic matches of the figure's words to Homo sapiens gene names (unchecked): PRKCA, PRKCI, PRKCB, PRKCH, PRKCZ, PRKD1, PRKCE, PRKCD, PRKCG, DVL1, RHOA, MAPK10, AXIN2, APC, PAFAH1B1, TCF7L2, NANOG, MYC, CTNNB1, NFYA, CRP, NKD2, EP300, NKD1, PPARD, ZBTB33, CREBBP, SOX2, JUN, MMP7, PPP2R2D, PPP2R2A, PLAU, PPP2R3A, FRAT1, MAP3K7, TCF3, CTNND1

Caption: DE genes on “Wnt Signaling Pathway and Pluripotency” pathway upon S. aureus infection, human pathway on the left part and mouse on the right. See legend in Fig. for additional information on coloring scheme. The human pathway contains 174 nodes and 55 edges and the mouse pathway 175 nodes and 54 edges. Additional_file_.zip contains a Wnt_Signaling_Pathway_and_Pluripotency_human_mouse.cys file which can be opened on Cytoscape to view these pathways with better resolution
Paper: SyNDI: synchronous network data integration framework. Erno Lindfors, et al. BMC Bioinformatics. 2018;19:403. PMC6219086, F5
Pathway figure: DE genes on “Wnt Signaling Pathway and Pluripotency” pathway upon S
